# Adipocytes
Organism: Homo sapiens
Source: PanglaoDB, cell type

Members (119):
ACADSB, ACSL1, ACVR1C, ADAM12, ADAMTS5, ADH1A, ADIPOQ, ADM2, ADRB1, ADRB2, ADRB3, AGT, ANGPTL2, AOC3, APOC1, APOL6, APPL2, AQP5, AR, ARNT, AZGP1, BCAT2, C3, CAVIN1, CCL11, CDO1, CFD, CIDEA, CIDEC, CITED1, COL5A3, COL6A2, CPPED1, CPT1B, CPXM1, CREB3L1, CYP11B2, CYP1B1, CYP27A1, CYTH3, DEPTOR, DPT, EBF2, EGFR, ELOVL3, EPSTI1, ESM1, FABP4, FFAR2, FGF7
FMO1, FST, FZD4, GDF10, GULP1, H6PD, HOXC9, HSD11B1, LBP, LEP, LGALS12, LHX8, LOX, LPIN1, LRP1, MAOB, MC2R, MEST, METRN, METRNL, MMP2, MNDA, MPZL1, MT2A, MYO1C, NMB, NNMT, NQO1, NR1H3, P16015, P2RX5, PCK1, PDE3B, PIKFYVE, PLIN1, PNPLA2, POSTN, PPARG, PPARGC1A, PRDM16, PTGES, PXMP2, RARRES2, RETN, RSPO3, SERPINF1, SLC1A5, SLC2A4, SLC36A2, SOCS1
STAT6, STEAP4, SULT1A1, SYAP1, TBX1, TCF21, TFE3, TIMP1, TLR2, TLR4, TMEM26, TNFRSF9, TRARG1, TRIP10, TSPO, UCP1, XDH, ZBTB16, ZNF423